Caption: The enzymatic conversion of 11 to 12 (D = 2H shown in structures).
Paper: Studies of lincosamide formation complete the biosynthetic pathway for lincomycin A. Shao-An Wang, et al. Proc Natl Acad Sci U S A. 2020 Oct 6;117(40):24794-24801. PMC7547251, F4
Pathway figure: Enzymatic conversion of 11 to 12 (D = 2H shown in structures)
